A lipid-related gene of Arabidopsis thaliana (LIPID MAPS Proteome Database).

EC Number: 2.7.11.1
Summary: mutant has Altered vascular cell differentiation; LRR Receptor Kinase
Catalytic Activity: ATP + a protein = ADP + a phosphoprotein.
Function: Receptor with a serine/threonine-protein kinase activity. Regulates, in response to brassinosteroid binding, a signaling cascade involved in plant development. Binds brassinolide. May be involved in cell growth and vascular differentiation. {ECO:0000269 PubMed:15469497, ECO:0000269 PubMed:15486337}.
Similarity: Belongs to the protein kinase superfamily. Ser/Thr protein kinase family. {ECO:0000255 PROSITE-ProRule:PRU00159}.
Similarity: Contains 1 protein kinase domain. {ECO:0000255 PROSITE-ProRule:PRU00159}.
Similarity: Contains 23 LRR (leucine-rich) repeats. {ECO:0000305}.
Subcellular Location: Cell membrane {ECO:0000269 PubMed:15486337}; Single-pass type I membrane protein {ECO:0000269 PubMed:15486337}.
Tissue Specificity: Predominantly expressed in vascular tissues. From 7 day old seedlings, it is expressed in the columella cells of the root tip, in the vascular initials in the meristematic region of the root and in vascular tissues. After germination, it is expressed in the stele cell and in the early differentiation zone of the root, where the expression continues from the root to the hypocotyls and cotyledons following the midvein. In mature plants, it is expressed in the vasculature of the leaf, predominantly in the midvein, and in the vascular bundles of inflorescence stems. Localizes to procambial cells of the vascular bundles located between the differentiating xylem and the phloem. {ECO:0000269 PubMed:15469497, ECO:0000269 PubMed:15486337}.
GO function: ATP binding (IEA); protein serine/threonine kinase activity (IEA); steroid binding (IEA)
GO component: integral component of membrane (IEA); plasma membrane (IDA)
Domains: Concanavalin A-like lectin/glucanase domain; Leucine-rich repeat; Leucine-rich repeat-containing N-terminal, type 2; Protein kinase domain; Protein kinase, ATP binding site; Protein kinase-like domain; Serine/threonine-protein kinase, active site

This is BRL1, serine/threonine-protein kinase BRI1-like 1 (Arabidopsis thaliana).